ATP synthase subunit delta, mitochondrial (gene ATP5D, UniProt P30049, HMDBP01215, locus 19p13.3); also called F-ATPase delta subunit

Organism: Homo sapiens
Type: enzyme
Location: Mitochondrion; Mitochondrion inner membrane
General function: Involved in hydrogen ion transporting ATP synthase activity, rotational mechanism
Specific function: Mitochondrial membrane ATP synthase (F(1)F(0) ATP synthase or Complex V) produces ATP from ADP in the presence of a proton gradient across the membrane which is generated by electron transport complexes of the respiratory chain. F-type ATPases consist of two structural domains, F(1) - containing the extramembraneous catalytic core, and F(0) - containing the membrane proton channel, linked together by a central stalk and a peripheral stalk. During catalysis, ATP turnover in the catalytic domain of F(1) is coupled via a rotary mechanism of the central stalk subunits to proton translocation. Part of the complex F(1) domain and of the central stalk which is part of the complex rotary element. Rotation of the central stalk against the surrounding alpha(3)beta(3) subunits leads to hydrolysis of ATP in three separate catalytic sites on the beta subunits
Domains: ATP-synt_DE_N (PF02823)

Associated metabolites:
Adenosine triphosphate; ADP; Phosphate; Water; Enflurane (PMID 17139284, 17016423, 8214757); Isoflurane (PMID 17139284, 17016423); Methoxyflurane (PMID 17139284, 17016423); Trifluoroacetic acid (PMID 17139284, 17016423); Desflurane (PMID 17139284, 17016423, 8214757); Sevoflurane (PMID 17139284, 17016423)

Pathways:
Oxidative phosphorylation (map00190)

Gene Ontology:
Component: proton-transporting two-sector atpase complex, catalytic domain; proton-transporting atp synthase complex, catalytic core f(1); protein complex; macromolecular complex
Function: transporter activity; transmembrane transporter activity; substrate-specific transmembrane transporter activity; ion transmembrane transporter activity; cation transmembrane transporter activity; inorganic cation transmembrane transporter activity; monovalent inorganic cation transmembrane transporter activity; hydrogen ion transmembrane transporter activity; proton-transporting atpase activity, rotational mechanism; hydrogen ion transporting atp synthase activity, rotational mechanism
Process: metabolic process; nitrogen compound metabolic process; cellular nitrogen compound metabolic process; atp synthesis coupled proton transport; nucleobase, nucleoside, nucleotide and nucleic acid metabolic process; nucleobase, nucleoside and nucleotide metabolic process; nucleoside phosphate metabolic process; nucleotide metabolic process; atp biosynthetic process; purine nucleotide metabolic process; purine nucleotide biosynthetic process; purine nucleoside triphosphate biosynthetic process; purine ribonucleoside triphosphate biosynthetic process

References:
PMID 15489334, PMID 1286669, PMID 15057824, PMID 1531933